EC 3.1.26.12: ribonuclease E

Reaction catalysed:
- Endonucleolytic cleavage of single-stranded RNA in A- and U-rich regions
Other names: endoribonuclease E; RNase E
Comments:
- RNase E is a bacterial ribonuclease that plays a role in the processing of ribosomal RNA (9S to 5S rRNA), the chemical degradation of bulk cellular RNA, the decay of specific regulatory, messenger and structural RNAs and the control of plasmid DNA replication.
- The enzyme binds to monophosphorylated 5' ends of substrates but exhibits sequential cleavages in the 3' to 5' direction.
- 2'-O-methyl nucleotide substitutions at RNase E binding sites do not prevent binding but do prevent cleavage of non-modified target sequences 5' to that locus.
- In Escherichia coli, the enzyme is found in the RNA degradosome.
- The C-terminal half of the protein contains binding sites for the three other major degradosomal components, the DEAD-box RNA helicase Rh1B, EC 4.1.1.11 and EC 2.7.7.8.
- Formerly EC 3.1.26.n1.
Class: Hydrolases (EC 3.-.-.-) > Acting on ester bonds (EC 3.1.-.-) > Endoribonucleases producing 5'-phosphomonoesters (EC 3.1.26.-)
Cofactors recorded on its proteins: Mg(2+) (9), Zn(2+) (7)

Swiss-Prot proteins (9 in 9 organisms):
- Buchnera aphidicola subsp. Acyrthosiphon pisum (strain APS) (Acyrthosiphon pisum symbiotic bacterium): rne (P57429)
- Buchnera aphidicola subsp. Baizongia pistaciae (strain Bp): rne (Q89AH3)
- Buchnera aphidicola subsp. Schizaphis graminum (strain Sg): rne (Q8K9J9)
- Escherichia coli (strain K12): rne (P21513)
- Haemophilus influenzae (strain ATCC 51907 / DSM 11121 / KW20 / Rd): rne (P44443)
- Mycobacterium tuberculosis (strain ATCC 25618 / H37Rv): rne (P71905)
- Mycolicibacterium smegmatis (strain ATCC 700084 / mc(2)155) (Mycobacterium smegmatis): rne (A0R152)
- Nostoc sp. (strain PCC 7120 / SAG 25.82 / UTEX 2576): rne (Q8YP69)
- Synechocystis sp. (strain ATCC 27184 / PCC 6803 / Kazusa): rne (P72656)
